Pathway: 1,4-dihydroxy-2-naphthoate biosynthesis
Organism: Yersinia pseudotuberculosis serotype IB (strain PB1/+)

Class: Quinol/quinone metabolism

Sub-pathway: 1,4-dihydroxy-2-naphthoate from chorismate
Step 2 of 7: 2-succinyl-5-enolpyruvyl-6-hydroxy-3-cyclohexene-1-carboxylate synthase, gene menD (YPTS_2654), UniProt B2K7Z3, EC 2.2.1.9
  isochorismate + 2-oxoglutarate + H(+) = 5-enolpyruvoyl-6-hydroxy-2-succinyl-cyclohex-3-ene-1-carboxylate + CO2 [RHEA:25593]
  Cofactors: Mg(2+), Mn(2+), thiamine diphosphate
  Evidence for the pathway: by sequence model
Step 3 of 7: 2-succinyl-6-hydroxy-2,4-cyclohexadiene-1-carboxylate synthase, gene menH (YPTS_2653), UniProt B2K7Z2, EC 4.2.99.20
  5-enolpyruvoyl-6-hydroxy-2-succinyl-cyclohex-3-ene-1-carboxylate = (1R,6R)-6-hydroxy-2-succinyl-cyclohexa-2,4-diene-1-carboxylate + pyruvate [RHEA:25597]
  Function: Catalyzes a proton abstraction reaction that results in 2,5-elimination of pyruvate from 2-succinyl-5-enolpyruvyl-6-hydroxy-3-cyclohexene-1-carboxylate (SEPHCHC) and the formation of 2-succinyl-6-hydroxy-2,4-cyclohexadiene-1-carboxylate (SHCHC).
  Evidence for the pathway: by sequence model
Step 4 of 7: o-succinylbenzoate synthase, gene menC (YPTS_2651), UniProt B2K7Z0, EC 4.2.1.113
  (1R,6R)-6-hydroxy-2-succinyl-cyclohexa-2,4-diene-1-carboxylate = 2-succinylbenzoate + H2O [RHEA:10196]
  Cofactors: a divalent metal cation
  Evidence for the pathway: by sequence model
